Pathway: 2-deoxy-D-ribose 1-phosphate degradation
Organism: Legionella pneumophila (strain Paris)

Class: Carbohydrate degradation

Sub-pathway: D-glyceraldehyde 3-phosphate and acetaldehyde from 2-deoxy-alpha-D-ribose 1-phosphate
Step 1 of 2: Phosphopentomutase, gene deoB (lpp0693), UniProt Q5X7B2, EC 5.4.2.7
  2-deoxy-alpha-D-ribose 1-phosphate = 2-deoxy-D-ribose 5-phosphate [RHEA:27658]
  alpha-D-ribose 1-phosphate = D-ribose 5-phosphate [RHEA:18793]
  Cofactors: Mn(2+)
  Location: Cytoplasm
  Evidence for the pathway: by sequence model
